Target: TTC13
Organism: Homo sapiens
Identifier: Q8NBP0
Protein name: Tetratricopeptide repeat protein 13

Regulation collected from pathway and interaction resources:
1. AR (Androgen receptor) regulates transcription of TTC13 [HTRIdb; PMID 20610535]
2. FOXP3 (Forkhead box protein P3) regulates transcription of TTC13 [HTRIdb; PMID 20554955]

Intercellular roles and location: intracellular, transmembrane